Shc/Grb2/Gab2/PI-3K Akt pathway
New Role for Shc in Activation of the Phosphatidylinositol 3-Kinase/Akt Pathway. Haihua Gu, et al. Mol Cell Biol. 2000 Oct;20(19):7109-7120. PMC86258, FIG. 8

Shc/Grb2/Gab2/PI-3K Akt pathway. (A) Shc signals to the PI-3K pathway via a Grb2-Gab2 complex. Shown are routes from the IL-3/GM-CSF/IL-5 receptors, which utilize βc, and the IL-2/IL-15 receptors, which signal via IL-2Rβ. For βc, tyrosyl-phosphorylated Shc provides the major route to the Grb2-Gab2 complex; tyrosyl-phosphorylated Shp-2 may provide an alternate route. In IL-2Rβ signaling, Shc provides the only route to PI-3K/Akt. (B) Model for Gab2 phosphorylation by βc cytokines. Following receptor activation, βc is phosphorylated on multiple sites. Y577, which is the Shc binding site, provides the major route to Grb2 tyrosyl phosphorylation, whereas Y612, the major Shp-2 binding site, as well as a minor binding site for Shc, is a minor route. Both Shc and Shp-2 become tyrosyl phosphorylated upon receptor stimulation and can bind Grb2, which is constitutively associated with Gab2, most likely via one or more proline-rich domains. This results in recruitment of Gab2 to the receptor complex and its tyrosyl phosphorylation. (C) Shc may integrate the Ras and PI-3K pathways. Shown are two potential means by which Shc might simultaneously nucleate complexes containing both Grb2/Sos and Grb2/Gab2/PI-3K. Such multicomplexes might facilitate Ras activation of PI-3K. For details, see the text.

Automatic matches of the figure's words to Homo sapiens gene names (unchecked): IL15, IL5, IL3, GRB2, SHE, GAB2
